benzoate biosynthesis III (CoA-dependent, non-β-oxidative)

Source: MetaCyc pathway diagram

Processes:
1. phe => ammonium + trans-cinnamate
   catalysed by: phenylalanine ammonia-lyase; EncP; phenylalanine/tyrosine ammonia-lyase; PAL1
2. ATP + coenzyme A + trans-cinnamate => (E)-cinnamoyl-CoA + AMP + diphosphate
   catalysed by: EncH; cinnamate:CoA ligase [peroxisome] (needs or is activated by K+ [peroxisome], Mg2+ [peroxisome]) (inhibited by Cu2+ [peroxisome]); cinnamate:CoA ligase [peroxisome]; cinnamate:CoA ligase
3. (E)-cinnamoyl-CoA + H2O => 3-hydroxy-3-phenylpropanoyl-CoA
   catalysed by: EncI; cinnamoyl-CoA lyase / cinnamoyl-CoA hydratase
4. 3-hydroxy-3-phenylpropanoyl-CoA => acetyl-CoA + benzaldehyde
   catalysed by: cinnamoyl-CoA lyase / cinnamoyl-CoA hydratase
5. benzaldehyde + NAD+ + H2O => benzoate + 2 H+ + NADH
   catalysed by: benzaldehyde dehydrogenase (inhibited by benzaldehyde [mitochondrion]); 4-hydroxybenzaldehyde dehydrogenase; XylC; NtnC; benzaldehyde dehydrogenase / benzaldehyde oxidase (inhibited by Cu2+)

Identifier: PWY-6446
